EC 3.4.21.110: C5a peptidase (BRENDA)
Reaction: the primary cleavage site is at His67-/-Lys68 in human C5a with a minor secondary cleavage site at Ala58-/-Ser59
Class: Hydrolases > Acting on peptide bonds (peptidases) > Serine endopeptidases
Synonyms: C5a peptidase, GBS, GBS C5a peptidase, S08.020, SCFI, SCPA, ScpB, scpI, SCPZ, SEZ C5a peptidase, streptococcal chemotactic factor inactivator, surface-bound C5a peptidase

Anderson, E.T.; Wetherell, M.G.; Winter, L.A.; Olmsted, S.B.; Cleary, P.P.; Matsuka, Y.V. Processing, stability, and kinetic parameters of C5a peptidase from Streptococcus pyogenes (2002), Eur. J. Biochem., 269, 4839-4851.
Organisms: Streptococcus pyogenes
Natural substrates and products: chemotaxin C5a -> ?
Substrates and products: Ac-SQLRANISH-4-nitroanilide + H2O -> ? (weak chromogenic substrate); chemotaxin C5a + H2O -> ? (cleaves between His67 and Lys68 or Ala58 and Ser59); SQLRANISHKDMQLGR + H2O -> ? (good substrate); VVASQLRANISH + H2O -> VVA + SQLRANISH; VVASQLRANISHKDMQLGR + H2O -> VVASQLRANISH + KDMQLGR
Inhibitors (-): EDTA (inhibition at 5 mM)
KM: 0.36 mM for SQLRANISHKDMQLGR (pH 7.4, 25°C); 0.936 mM for VVASQLRANISH (pH 7.4, 25°C); 2 mM for Ac-SQLRANISH-4-nitroanilide (pH 7.4, 25°C, Km above 2 mM)
kcat: 0.2 s-1 for VVASQLRANISH (pH 7.4, 25°C); 1.1 s-1 for SQLRANISHKDMQLGR (pH 7.4, 25°C)
Post-translational modification: proteolytic modification (propeptide is cleaved either via an autocatalytic intramolecular cleavage or by exogenous protease streotopain)
Variants: S512A (no autocatalytic cleavage)
pH optimum: 7.4 (SQLRANISHKDMQLGR as substrate); 8.6 (activity against chromogenic substrate Ac-SQLRANISH-4-nitroanilide is 60% higher than at pH 7.4)
pH range: 8.6 (activity against chromogenic substrate Ac-SQLRANISH-4-nitroanilide is 60% higher than at pH 7.4)
Temperature optimum: 40-43 °C
Temperature range: 5-43 °C (increase of temperature from 5°C to 43°C results in 10fold increase in enzyme activity)
Thermal stability: 60 °C (complete inactivation)
Cloning: expressed in Escherichia coli

Cleary, P.P.; Prahbu, U.; Dale, J.B.; Wexler, D.E.; Handley, J. Streptococcal C5a peptidase is a highly specific endopeptidase (1992), Infect. Immun., 60, 5219-5223.
Organisms: Streptococcus pyogenes
Natural substrates and products: chemotaxin C5a + H2O -> ?
Substrates and products: chemotaxin C5a -> ? (cleavage site is His-Lys rather than Lys-Asp, native protein is resistant to cleavage, suggesting that His-Lys bond is inaccessible prior to proteolytic cleavage by C5 convertase); Cys-Val-Val-Ala-Ser-Gln-Leu-Arg-Ala-Asn-Ile-His-Gln-Asp-Met-Gln-Leu-Gly-Arg -> ? (substrate is cleaved into 2 fragments); Cys-Val-Val-Ala-Ser-Gln-Leu-Arg-Ala-Asn-Ile-Ser-His-Lys-Asp-Met-Gln-Leu-Gly-Arg -> ?; no substrate: Cys-Val-Val-Ala-Ser-Gln-Leu-Arg-Ala-Asn-Ile-His-Pro-Lys-Asp-Met-Gln-Leu-Gly-Arg
Names used: SCPA

Cheng, Q.; Stafslien, D.; Purushothaman, S.S.; Cleary, P. The group B streptococcal C5a peptidase is both a specific protease and an invasin (2002), Infect. Immun., 70, 2408-2413.
Organisms: Streptococcus pyogenes
Natural substrates and products: chemotaxin C5a -> ?; binds directly to HEp2 and A549 cells, binds to the extracellular matrix protein fibronectin, role in cell invasion
Substrates and products: chemotaxin C5a + H2O -> ?
Localisation: cell surface
Names used: ScpB

Beckmann, C.; Waggoner, J.D.; Harris, T.O.; Tamura, G.S.; Rubens, C.E. Identification of novel adhesins from Group B streptococci by use of phage display reveals that C5a peptidase mediates fibronectin binding (2002), Infect. Immun., 70, 2869-2876.
Organisms: Streptococcus pyogenes
Natural substrates and products: chemotaxin C5a -> ?; mediates adherence to fibronectin, role in immune evasion by attenuating recruitment of polymorphonuclear leukocytes to the site of infection
Substrates and products: chemotaxin C5a + H2O -> ?
Cloning: full length clone and ScpB-PDF fragment
Names used: GBS C5a peptidase; ScpB

Stafslien, D.K.; Cleary, P.P. Characterization of the streptococcal C5a peptidase using a C5a-green fluorescent protein fusion protein substrate (2000), J. Bacteriol., 182, 3254-3258.
Organisms: Streptococcus pyogenes
Natural substrates and products: chemotaxin C5a -> ?
Substrates and products: chemotaxin C5a + H2O -> ?; glutathione S-transferase-chemotaxin C5a-GFP + H2O -> ? (fusion protein)
Inhibitors (-): Ca2+ (inhibition at 10 mM); Mn2+ (inhibition at 10 mM); no inhibitor: EDTA; NaCl; Zn2+ (significant inhibition at 0.1-10 mM)
Variants: D130A (mutant with reduced proteolytic activity); H193A (mutant with reduced proteolytic activity); L512A (mutant with reduced proteolytic activity); N295A (mutant with reduced proteolytic activity)
pH optimum: 8
pH range: 7 (activity sharply declines below pH 7)
Thermal stability: 65 °C (85% activity after 30 min, 75% activity after 60 min); 100 °C (30% activity after boiling for 10 min)
Names used: S08.020 (Merops ID); SCPA

O'Connor, S.P.; Cleary, P.P. In vivo Streptococcus pyogenes C5a peptidase activity: analysis using transposon- and nitrosoguanidine-induced mutants (1987), J. Infect. Dis., 156, 495-504.
Organisms: Streptococcus pyogenes
Protein: wild-type and mutants that do not express the enzyme
Natural substrates and products: chemotaxin C5a -> ?; alters the normal host inflammatory response by delaying the accumulation of PMNLs at the foci of streptococcal infection
Substrates and products: chemotaxin C5a + H2O -> ? (removes a six-amino-acid fragment and thereby inactivates this chemotaxin)

Bohnsack, J.F.; Mollison, K.W.; Buko, A.M.; Ashworth, J.C.; Hill, H.R. Group B streptococci inactivate complement component C5a by enzymic cleavage at the C-terminus (1991), Biochem. J., 273, 635-640.
Organisms: Streptococcus sp.
Protein: strain 7360 group B streptococci and strain GW
Substrates and products: chemotaxin C5a + H2O -> ? (cleavage between histidine-67 and lysine-68 near the C-terminus)
Application: medicine (inactivates recombinant chemotaxin C5a by destroying its capacity to interact with the C5a receptor on human polymorphonuclear leukocytes)
Names used: GBS

Purushothaman, S.S.; Park, H.; Cleary, P.P. Promotion of fibronectin independent invasion by C5a peptidase into epithelial cells in group A Streptococcus (2004), Indian J. Med. Res., 119, 44-47.
Organisms: Streptococcus sp.
Inhibitors (-): anti-ScpA antibody blocks internalization of streptococci and neutralizes the C5a peptidase acitvity, enabling recruitment of polymorphoneutrophil leukocytes to sites of infection
Localisation: cell surface
Variants: isogenic M1-mutant, expressses SCPA on cell surface
Application: medicine acts as a potential invasin of group A streptococcus and promotes invasion independent of fibronectin
Names used: SCPA
Organism: group A streptococcus strain 90 226 serotype M1

Shet, A.; Kaplan, E.; Johnson, D.; Cleary, P.P. Human immunogenicity studies on group A streptococcal C5a peptidase (SCPA) as a potential vaccine against group A streptococcal infections (2004), Indian J. Med. Res., 119 Suppl, 95-98.
Organisms: Streptococcus sp.
Protein: group A streptococcus
Inhibitors (-): anti-ScpA antibody (rise in convalescent anti-SCPA antibody in all children aged 2-12 years, mean convalescent anti-SCPA antibody level is twice the level of mean actue anti-SCPA antibody, which is statistically significant)
Application: medicine (SCPA is highly immunogenic in children infected with group A streptococcal pharyngitis)
Names used: SCPA

Park, H.S.; Cleary, P.P. Active and passive intranasal immunizations with streptococcal surface protein C5a peptidase prevent infection of murine nasal mucosa-associated lymphoid tissue, a functional homologue of human tonsils (2005), Infect. Immun., 73, 7878-7886.
Organisms: Streptococcus sp.
Protein: group A Streptococcus strain 90 226 serotype M1, strain Xen-20 serotype M49
Inhibitors (-): anti-ScpA antibody (reduces group A streptococci colonization of nasal mucosa-associated lymphoid tissue administered alone or with cholera toxin); anti-SCPB antibody (also provides protection against group A streptococcal infection); a high degree of group A streptococci colonization of nasal mucosa-associated lymphoid tissue in control mice immunized with phosphate-buffered saline only
Variants: D130A (strain 90 226 SCPA-mutant, impaired capacity to infect nasal mucosa-associated lymphoid tissue)
Cloning: strain 90 226 SCPA-mutant expressed in Escherichia coli
Application: medicine (intranasal immunization with SCPA prevents colonization and infection of human tonsils, thereby eliminating potential reservoirs that maintain endemic disease)
Names used: SCPA; surface-bound C5a peptidase

Terao, Y.; Yamaguchi, M.; Hamada, S.; Kawabata, S. Multifunctional glyceraldehyde-3-phosphate dehydrogenase of Streptococcus pyogenes is essential for evasion from neutrophils (2006), J. Biol. Chem., 281, 14215-14223.
Organisms: Streptococcus pyogenes, Streptococcus pyogenes SSI-9
Substrates and products: chemotaxin C5a + H2O -> ? [Streptococcus pyogenes, Streptococcus pyogenes SSI-9]; no cleavage of rGST-enhanced green fluorescent protein [Streptococcus pyogenes, Streptococcus pyogenes SSI-9]; rGST-C5a-enhanced green fluorescent protein + H2O -> ? [Streptococcus pyogenes, Streptococcus pyogenes SSI-9]
Inhibitors (-): anti-ScpA antibody [Streptococcus pyogenes]
Variants: isogenic scpA-deficient mutant strain TR-9 [Streptococcus pyogenes]
Application: ScpA and the multifunctional protein streptococcal plasmin receptor/surface dehydrogenase/glyceraldehyde-3-phosphate dehydrogenase are both necessary for the cleavage of C5a on the bacterial surface [Streptococcus pyogenes]
Names used: SCPA [Streptococcus pyogenes]

Brown, C.K.; Gu, Z.Y.; Matsuka, Y.V.; Purushothaman, S.S.; Winter, L.A.; Cleary, P.P.; Olmsted, S.B.; Ohlendorf, D.H.; Earhart, C.A. Structure of the streptococcal cell wall C5a peptidase (2005), Proc. Natl. Acad. Sci. USA, 102, 18391-18396.
Organisms: Streptococcus agalactiae
Protein: group B streptococcus, serotype II strain
Variants: D130A/S512A (SCP mutant with 949-residue fragment)
Storage: -20°C
Crystal structure: SCP mutant, by hanging drop method, to 2 A resolution, SCPB composed of five distinct domains, N-terminal subtilisin-like protease domain with a 134-residue protease-associated domain inserted into a loop between two beta-strands, and with one of two Arg-Gly-Asp sequences found in SCPB, at the C-terminus are three fibronectin type III domains, second Arg-Gly-Asp sequence is located between fibronectin type III (1) and fibronectin type III (2)
Cloning: in Escherichia coli B834(DE3)
Purification: by ion-exchange chromatography
Application: streptococcal C5a peptidase binding to integrins by the Arg-Gly-Asp motifs may stabilize conformational changes required for substrate binding
Names used: ScpB

Wexler, D.E.; Chenoweth, D.E.; Cleary, P.P. Mechanism of action of the group A streptococcal C5a inactivator (1985), Proc. Natl. Acad. Sci. USA, 82, 8144-8148.
Organisms: Streptococcus sp.
Protein: M49T14 group A streptococci
Substrates and products: chemotaxin C5a + H2O -> ?; native bovine serum albumin and other native proteins are highly resistant to proteolysis
Purification: standard method
Application: greatly reduces ability to bind to receptors of polymorphonuclear leukocytes as compared with native C5a, inactivation is temperature dependent, mediates a small decrease in the molecular weight of C5adesArg and a six-residue peptide in inactivated C5a is lost
Names used: SCFI; streptococcal chemotactic factor inactivator

Cleary, P.P.; Matsuka, Y.V.; Huynh, T.; Lam, H.; Olmsted, S.B. Immunization with C5a peptidase from either group A or B streptococci enhances clearance of group A streptococci from intranasally infected mice (2004), Vaccine, 22, 4332-4341.
Organisms: Streptococcus pyogenes
Protein: group A streptococcal serotype M1 strains 90-131, 90-226 and MGAS5005, serotype M49 strain CS101
Substrates and products: Ac-SQLRANISH-p-nitroanilide + H2O -> ?
Variants: D130A/S512A (no hydrolysis of substrate)
Application: medicine (immunization with C5a peptidase protein from either group A or group B streptococci provides protection against group A streptococcus infections in mice, moreover, mice immunized with antibodies directed against protein from group B streptococci also cleared streptococci from their lungs more efficiently than those immunized with tetanus toxoid)
Names used: SCPA; ScpB

Hull, J.R.; Tamura, G.S.; Castner, D.G. Interactions of the streptococcal C5a peptidase with human fibronectin (2008), Acta Biomater., 4, 504-513.
Organisms: Streptococcus sp.
Protein: group B streptococci
Substrates and products: group B Streptococci do not bind to fibronectin in solution, but bind to fibronectin adsorbed onto a solid surface through ScpB, that binds to a motif created by the juxtaposition of multiple fibronectin molecules
Activators (+): at the lowest fibronectin coverages the probability of observing a ScpB-Fn binding event increases linearly with fibronectin surface coverage. As a fibronectin monolayer is reached the probability of a ScpB-fibronectin binding event occurring increases markedly (ca. 50fold), with a concomitant increase in the rupture force from 17 pN to 33 pN
Purification: as a GST fusion protein
Names used: ScpB

Santillan, D.A.; Andracki, M.E.; Hunter, S.K. Protective immunization in mice against group B streptococci using encapsulated C5a peptidase (2008), Am. J. Obstet. Gynecol., 198, 114.e1-114.e6.
Organisms: Streptococcus sp.
Protein: group B streptococci
Cloning: female ICR mice immunized with encapsulated C5a peptidase or free C5a peptidase
Application: medicine (encapsulated C5a peptidase elicites significant immune responses and protection against group B streptococci challenge. C5a peptidase microsphere encapsulation has potential as a group B streptococci vaccine)

Tamura, G.S.; Hull, J.R.; Oberg, M.D.; Castner, D.G. High-affinity interaction between fibronectin and the group B streptococcal C5a peptidase is unaffected by a naturally occurring four-amino-acid deletion that eliminates peptidase activity (2006), Infect. Immun., 74, 5739-5746.
Organisms: Streptococcus sp., Streptococcus sp. COH1
Protein: group B streptococci [Streptococcus sp., Streptococcus sp. COH1]
Substrates and products: fibronectin adhesin activity. Affinity for fibronectin is very high for both full-length recombinant ScpB and the 110-amino-acid phage display fragment [Streptococcus sp., Streptococcus sp. COH1]
Variants: mutant ScpBdelta, a common natural variant of ScpB, contains a 4-amino-acid deletion that eliminates peptidase activity. High affinity for fibronectin is maintained in ScpBdelta. ScpB and scpBdelta can complement the fibronectin-binding defect of the deletion mutant strain TOH97, that does not express scpB. Thus, the delta12 allele has no effect on the fibronectin binding of recombinant ScpB, recombinant ScpB-phage display fragment, or ScpB expressed by group B streptococci. High-affinity interaction between ScpB and immobilized fibronectin is responsible for the maintenance of the scpB gene in strains lacking C5a peptidase activity [Streptococcus sp.]
Storage: -70°C [Streptococcus sp.]
Cloning: ScpB expressed as a fusion protein [Streptococcus sp.]
Application: medicine (fibronectin adhesin activity of scpB plays a role in virulence) [Streptococcus sp.]
Names used: ScpB [Streptococcus sp.]

Karmarkar, M.G.; Santosh, K.; Vineetha, V.; Mehta, P.R.; Kaplan, E.; Yurecho, R.; Cleary, P.P. Human immune response to streptococcal C5a peptidase in Indian children and adults (2006), Int. Congr. Ser., 1289, 54-57.
Organisms: Streptococcus sp.
Inhibitors (-): anti-SCPA antibodies can neutralize the activity of the enzyme in vitro and in vivo
Application: medicine increased anti-SCPA IgG levels in rheumatic fever, rheumatic heart disease and acute glomerulo nephritis cases. The rise of anti-SCPA IgG observed in patients is irrespective of different emm types of group A streptococci strains isolated from these patients. Indian females show higher concentration of anti-SCPA antibodies than male patients. Anti-SCPA IgG1 and anti-SCPA IgG3 are the predominant subclasses of anti-SCPA antibody and clearly distinguish individuals with acute rheumatic fever from those free of streptococcal disease
Names used: SCPA
Organism: group A streptococci

Kagawa, T.F.; OConnell, M.R.; Mouat, P.; Paoli, M.; OToole, P.W.; Cooney, J.C. Model for substrate interactions in C5a peptidase from Streptococcus pyogenes: A 1.9 A crystal structure of the active form of ScpA (2009), J. Mol. Biol., 386, 754-772.
Organisms: Streptococcus pyogenes
Substrates and products: N-terminal His-tagged C5a fusion protein + H2O -> ? (Matrix-assisted laser desorption ionization time-of-flight mass spectrometry analysis of cleaved HT-C5a indicate a loss of 830 Da, consistent with the removal of seven residues from the C-terminus)
pH optimum: 7.5 (assay at)
Temperature optimum: 20 °C (assay at)
Crystal structure: crystal structure of an active form of ScpA is solved to 1.9 A resolution. The ScpA structure reveals that access to the catalytic site is restricted by variable regions in the catalytic domain and by the presence of the inserted protease-associated domain and the second fibronectin type III domains (Fn2). Modeling of the ScpA-C5a complex indicates that the substrate binds with carboxyl-terminal residues (65-74) extended through the active site and core residues (1-64) forming exosite-type interactions with the Fn2 domain. Substrate binding is anticipated to be dominated by ionic interactions in two distinct regions of ScpA. On the prime side of the active site, salt bridges are predicted between P1', P2', and P7' residues, and residues in the catalytic and PA domains. Remote to the active site, a larger number of ionic interactions between residues in the C5a core and the Fn2 domain are observed in the model. Thus, both PA and Fn2 domains are expected to play significant roles in substrate recognition
Cloning: amino acid residues 31-1032 of the C5a peptidase gene are fused to GST and expressed in Escherichia coli. In addition expression as an N-terminal His-tagged C5a fusion protein in Escherichia coli
Names used: C5a peptidase; SCPA

Locke, J.B.; Aziz, R.K.; Vicknair, M.R.; Nizet, V.; Buchanan, J.T. Streptococcus iniae M-like protein contributes to virulence in fish and is a target for live attenuated vaccine development (2008), PLoS ONE, 3, e2824.
Organisms: Streptococcus iniae
Variants: analysis of M-like protein (simA) and C5a peptidase, two gene homologues of Streptococcus iniae, through allelic replacement reveals that M-like protein plays a significant role in Streptococcus iniae virulence and C5a peptidase does not
Molecular weight: 123300 Da (predicted from cDNA)
Names used: C5a peptidase; scpI

Gleich-Theurer, U.; Aymanns, S.; Haas, G.; Mauerer, S.; Vogt, J.; Spellerberg, B. Human serum induces streptococcal c5a peptidase expression (2009), Infect. Immun., 77, 3817-3825.
Organisms: Streptococcus agalactiae, Streptococcus pyogenes
Expression: up-regulated (culture in the presence of 1 to 50% human serum results in a dose-dependent induction of reporter gene activity for C5a peptidase) [Streptococcus pyogenes, Streptococcus agalactiae]
Names used: C5a peptidase [Streptococcus pyogenes, Streptococcus agalactiae]; SCPA [Streptococcus pyogenes]; ScpB [Streptococcus agalactiae]

Santillan, D.A.; Rai, K.K.; Santillan, M.K.; Krishnamachari, Y.; Salem, A.K.; Hunter, S.K. Efficacy of polymeric encapsulated C5a peptidase-based group B streptococcus vaccines in a murine model (2011), Am. J. Obstet. Gynecol., 205, 249e1-249e8.
Organisms: Streptococcus sp.
Protein: group B
Application: medicine (encapsulated C5a peptidase elicits significant immune responses and protection against a group B Streptococcus challenge. C5a peptidase poly(lactide-coglycolide) microsphere encapsulation has potential as a group B Streptococcus vaccine)

Yue, L.; Zhou, Y.; Zhang, S. Epitope prediction, fractional expression and immunogenicity of streptococcal C5a peptidase from group B Streptococcus (2010), Chin. J. Biol., 23, 460-465.
Organisms: Streptococcus sp.
Substrates and products: chemotaxin C5a + H2O -> (not stated)
Cloning: expressed in Escherichia coli BL21(DE3) cells
Purification: nickel affinity column chromatography
Application: medicine the enzyme is used for vaccine development against group B Streptococcus
Names used: ScpB
Organism: group B

Wei, Z.; Fu, Q.; Chen, Y.; Li, M.; Cong, P.; Mo, D.; Liu, X. Streptococcus equi ssp. zooepidemicus C5a peptidase, a putative invasin, induces protective immune response in mice (2013), Res. Vet. Sci., 95, 444-450.
Organisms: Streptococcus equi subsp. zooepidemicus, Streptococcus equi subsp. zooepidemicus MGCS10565
Protein: B4U2T7 (Streptococcus zooepidemicus, gene scpZ) [Streptococcus equi subsp. zooepidemicus, Streptococcus equi subsp. zooepidemicus MGCS10565]
Function: immunization of BALB/c mice with the recombinant enzyme can elicit a significant humoral antibody response and can confer significant protection against challenge with a lethal dose of Streptococcus zooepidemicus [Streptococcus equi subsp. zooepidemicus]; physiological function (the purified recombinant SEZ C5a peptidase adheres to Hep-2 cells and interferes with the invasion of SEZ into Hep-2 cells) [Streptococcus equi subsp. zooepidemicus]
Cloning: gene scpZ, quantitative real-time PCR expression analysis [Streptococcus equi subsp. zooepidemicus]
Application: medicine (the enzyme can be useful for development of subunit vaccine against the pathogen Streptococcus zooepidemicus) [Streptococcus equi subsp. zooepidemicus]
Names used: SCPZ [Streptococcus equi subsp. zooepidemicus]; SEZ C5a peptidase [Streptococcus equi subsp. zooepidemicus]

Lynskey, N.N.; Reglinski, M.; Calay, D.; Siggins, M.K.; Mason, J.C.; Botto, M.; Sriskandan, S. Multi-functional mechanisms of immune evasion by the streptococcal complement inhibitor C5a peptidase (2017), PLoS Pathog., 13, e1006493 .
Organisms: Streptococcus pyogenes serotype M1
Protein: scpA (P58099)
Substrates and products: complement component C3 + H2O -> ?; complement component C3a + H2O -> ?
Function: physiological function (complement components C3 and C3a are substrates for peptidase C5a. Both are functionally inactivated as a result of cleavage 7 amino acids upstream of the natural C3 convertase. Cleavage of C3a by C5a results in disruption of human neutrophil activation, phagocytosis and chemotaxis, while cleavage of C3 generates abnormally-sized C3a and C3b moieties with impaired function, in particular reducing C3 deposition on the bacterial surface. Expression of C5a reduces clearance of group A streptococci in vivo in wild-type and C5 deficient mice, and promotes systemic bacterial dissemination in mice that lack both C3 and C5)

Li, H.; Wang, S.; Zhao, Y.; Chen, Z.; Gu, G.; Guo, Z. Mutagenesis and immunological evaluation of group A streptococcal C5a peptidase as an antigen for vaccine development and as a carrier protein for glycoconjugate vaccine design (2017), RSC Adv., 7, 42056-42063 .
Organisms: Streptococcus pyogenes
Protein: B6ETQ5
Variants: D130A residue is not critical for catalytic activity; H193A complete loss of activity; N295A residue is not critical for catalytic activity; S512A residue is not critical for catalytic activity
Cloning: expression in Escherichia coli
Application: medicine inactive mutant H193A elicits high titers of antigen-specific IgG1 antibodies and robust T cell-mediated immunities in mice showing potential as a Streptococcus vaccine. Cconjugating the trisaccharide repeating unit of Streptococcus polysaccharide with mutant H193A converts the nonimmunogenic oligosaccharide into a highly active and T cell-dependent antigen